europium-labelled relaxin
Type: peptide

Targets:
RXFP1 [RXFP1] (agonist; pKd 9.3; human; PMID 22425984)
RXFP1 [RXFP1] (agonist, full agonist; pKd 9.0; human; PMID 19343240)